A compound

Properties
- Formula: C21H31N5O2
- Exact mass: 385.2478
- Mol weight: 385.50

The compound described above: Buspirone
KEGG compound C06861

Comment
- Same as: D07593

Cross-references
- CAS: 36505-84-7
- PubChem: 9079
- ChEBI: 3223
- PDB-CCD: YLX[PDBj]
- NIKKAJI: J19.752A
